ATF2: pathway-derived functional interactions
Reactome functional interaction network. Organism: Homo sapiens.

- ATF2 acts on [activation] KAT5.
- ATF2 acts on [catalysis, same complex, shared input] H4C1.
- ATF2 acts on [catalysis] H2BC1, H2BC11, H2BC12, H2BC13, H2BC14, H2BC15, H2BC17, H2BC18, H2BC21, H2BC26, H2BC3, H2BC4, H2BC5, H2BC9.
- ATF2 acts on [expression control] APOC3, CCNA1, CCND1, CDKN1A, CGA, CYP11B1, CYP11B2, FN1, HFE, HLA-E, HLA-F, HLA-G, IFNB1, IFNG, IMPDH2, INS, NR4A2, NT5E, PCK1, PENK, PLAT, SELE, TGFB2, TNF, VIP.
- ATF2 acts on and is acted on by [activation, expression control] RB1.
- ATF2 acts on and is inhibited (-) by [activation, expression control, inhibition, same complex, shared input] FOS, JUN.
- ATF2 acts on and is inhibited (-) by [activation, inhibition, same complex, shared input] JDP2.
- ATF2 acts on and is inhibited (-) by [activation, inhibition] CHD3, CHD4, HDAC1, HDAC2, HDAC3, HDAC5, HDAC7, MBD3, MECOM, MTA1, MTA2, MTA3, NCOR1, NR1D1, NR2E1, RBBP4, RBBP7, REST, SALL4, SNAI1, SNAI2.
- ATF2 is acted on by [activation, catalysis] MAPK10, MAPK11, MAPK14, MAPK8, MAPK9.
- ATF2 is acted on by [activation, same complex, shared input] SMAD4.
- ATF2 is acted on by [activation, same reaction] MAPK3.
- ATF2 is acted on by [activation] BMP10, BMP2, BMP4, BMP5, MAP3K7, MAPK1, MAPK12, PRKCA, SMAD1, SMAD6, TGFBR2.
- ATF2 is acted on by [expression control, same complex, shared input] BRCA1.
- ATF2 is acted on by [expression control] SP1, TCF7L2, TFAP2A, ZBTB33.
- ATF2 is functionally linked, without direction, to [same complex, same reaction, shared input] CREB1, EP300, ESR1, TP53.
- ATF2 is functionally linked, without direction, to [same complex, same reaction] ACTB.
- ATF2 is functionally linked, without direction, to [same complex, shared input] ARID1A, ASCL1, ATF4, FOXA1, GATA3, GTF2A1, GTF2B, GTF3A, H3-3A, H3C1, H3C15, IRF-1, IRF2, IRF3, IRF7, JUNB, JUND, KAT2B, MACROH2A1, NF1, NR3C1, POLR2, POU2F1, RELA, RUVBL2, SMAD3, SMARCC2, TCF12.
- ATF2 is functionally linked, without direction, to [same complex] GATA-4, NCOA3, NKX2-5.
- ATF2 is functionally linked, without direction, to [same reaction] BMP7, CRTC1, CRTC2, CRTC3, CUL3, EGR1, MAF1, MEF2B, MEF2C, MEF2D, PPARG, PPARGC1A, SMAD5.